Pathway figure: RB1 pathway indicating genes with mutations in this series
Paper: Frequent mutation of the major cartilage collagen gene, COL2A1, in chondrosarcoma. Patrick S Tarpey, et al. Nat Genet. ;45(8):923-926. PMC3743157, F3
Text mining of the figure suggests these Homo sapiens genes: CDKN2A, CDK6, CDK4, SMO, PTCH1, SUFU, RB1, GLI1
Text mining of the figure suggests these Mus musculus genes: Cdkn2a, Cdk6, Cdk4, Smo, Ptch1, Sufu, Rb1, Gli1

Caption: (a) RB1 pathway indicating genes with mutations in this series. Genes in green are activated by mutations, while genes in red are inactivated. (b) Hedgehog pathway with known cancer genes mutated in this series indicated. Genes in green are activated by mutations, while genes in red are inactivated.
